Organism: Homo sapiens

Ligands in cell-cell communication lists:
- 17-Epiestriol: listed by MetaLinksDB; metabolite binding; score 393
- 17-Hydroxyprogesterone: listed by MetaLinksDB; metabolite binding; score 604
- 17a-Ethynylestradiol: listed by MetaLinksDB; metabolite binding; score 341
- 5b-Dihydrotestosterone: listed by MetaLinksDB; metabolite binding; score 212
- 9-cis-Retinoic acid: listed by MetaLinksDB; metabolite binding; score 363
- Aldosterone: listed by MetaLinksDB; metabolite binding; score 537
- Androstanedione: listed by MetaLinksDB; metabolite binding; score 290
- Androstenedione: listed by MetaLinksDB; metabolite binding; score 284
- Androstenol: listed by MetaLinksDB; metabolite binding; score 507; score 502
- Bexarotene: listed by MetaLinksDB; metabolite binding; score 274
- Budesonide: listed by MetaLinksDB; metabolite binding; score 322
- Calcitriol: listed by MetaLinksDB; metabolite binding; score 518
- Cholic acid: listed by MetaLinksDB; metabolite binding; score 445
- Crustecdysone: listed by MetaLinksDB; metabolite binding; score 390
- Danazol: listed by MetaLinksDB; metabolite binding; score 347
- Desoximetasone: listed by MetaLinksDB; metabolite binding; score 389
- Dexamethasone: listed by MetaLinksDB; metabolite binding; score 856
- Dihydrotestosterone: listed by MetaLinksDB; metabolite binding; score 503
- Epitestosterone: listed by MetaLinksDB; metabolite binding; score 345
- Estradiol: listed by MetaLinksDB; metabolite binding; score 567
- Ethynodiol Diacetate: listed by MetaLinksDB; metabolite binding; score 351
- Flunisolide: listed by MetaLinksDB; metabolite binding; score 294
- Fluocinonide: listed by MetaLinksDB; metabolite binding; score 437
- Fluorometholone: listed by MetaLinksDB; metabolite binding; score 249
- Flurandrenolide: listed by MetaLinksDB; metabolite binding; score 346
- Fluticasone propionate: listed by MetaLinksDB; metabolite binding; score 385
- Isoursodeoxycholic acid: listed by MetaLinksDB; metabolite binding; score 393
- Liothyronine: listed by MetaLinksDB; metabolite binding; score 335
- Lithocholic acid: listed by MetaLinksDB; metabolite binding; score 559
- Methyltestosterone: listed by MetaLinksDB; metabolite binding; score 352
- Mifepristone: listed by MetaLinksDB; metabolite binding; score 509
- Nandrolone: listed by MetaLinksDB; metabolite binding; score 363
- Norethindrone: listed by MetaLinksDB; metabolite binding; score 446
- Oleic acid: listed by MetaLinksDB; metabolite binding; score 388
- PA(16:0/16:0): listed by MetaLinksDB; metabolite binding; score 484
- Prednisolone: listed by MetaLinksDB; metabolite binding; score 306
- Progesterone: listed by MetaLinksDB; metabolite binding; score 511
- Spironolactone: listed by MetaLinksDB; metabolite binding; score 227
- Stanozolol: listed by MetaLinksDB; metabolite binding; score 301
- Testosterone: listed by MetaLinksDB; metabolite binding; score 634
- Testosterone Propionate: listed by MetaLinksDB; metabolite binding; score 310
- Vorinostat: listed by MetaLinksDB; metabolite binding; score 315
- all-trans-Retinoic acid: listed by MetaLinksDB; metabolite binding; score 519

Receptor: NR0B1
Protein name: Nuclear receptor subfamily 0 group B member 1